MNXR95698: L-alanine transaminase

Reaction: L-alanine (MNXM1105732) + 2-oxoglutarate (MNXM1368744) = pyruvate (MNXM23) + L-glutamate (MNXM741173)
Mass and charge balanced.
Compounds:
- L-alanine (MNXM1105732; chebi:57972), C3H7NO2, charge 0, SMILES C[C@H]([NH3+])C(=O)[O-]
- 2-oxoglutarate (MNXM1368744; chebi:16810), C5H4O5, charge -2, SMILES O=C([O-])CCC(=O)C(=O)[O-]
- pyruvate (MNXM23; chebi:15361), C3H3O3, charge -1, SMILES CC(=O)C(=O)[O-]
- L-glutamate (MNXM741173; chebi:29985), C5H8NO4, charge -1, SMILES [NH3+][C@@H](CCC(=O)[O-])C(=O)[O-]
EC numbers: 2.6.1.1 (aspartate transaminase); 2.6.1.2 (alanine transaminase); 2.6.1.5 (tyrosine transaminase)

The same reaction in each source database:
- BiGG ALATA_L (L-alanine transaminase): L-Glutamate + Pyruvate = 2-Oxoglutarate + L-Alanine
- BiGG ALATA_Lm (L alanine transaminase mitochondrial): L-Glutamate + Pyruvate = 2-Oxoglutarate + L-Alanine
- KEGG R00258 (L-alanine:2-oxoglutarate aminotransferase): L-Alanine + 2-Oxoglutarate <=> Pyruvate + L-Glutamate
- MetaCyc ALANINE-AMINOTRANSFERASE-RXN: L-alanine + 2-oxoglutarate <=> pyruvate + L-glutamate
- MetaCyc RXN-13698: L-glutamate + pyruvate <=> 2-oxoglutarate + L-alanine
- Rhea 19453: L-alanine + 2-oxoglutarate = pyruvate + L-glutamate
- SABIO-RK 763: L-Alanine + 2-Oxoglutarate = Pyruvate + L-Glutamate
- ModelSEED rxn00191 (L-Alanine:2-oxoglutarate aminotransferase; ALT; Alanine aminotransferase; Alanine transaminase; GPT; GPT (ambiguous); Glutamic--alanine transaminase; Glutamic--pyruvic transaminase; L-alanine aminotransferase; L-alanine transaminase; L-alanine-alpha-ketoglutarate aminotransferase; L-alanine:2-oxoglutarate aminotransferase; Probable alanine aminotransferase; R00258; alanine aminotransferase; alanine aminotransferase, putative; alanine transaminase; alanine-alpha-ketoglutarate aminotransferase; alanine-pyruvate aminotransferase; beta-alanine aminotransferase; glutamic acid-pyruvic acid transaminase; glutamic-alanine transaminase; glutamic-pyruvic aminotransferase; glutamic-pyruvic transaminase; pyruvate transaminase; pyruvate-alanine aminotransferase; pyruvate-glutamate transaminase): 2-Oxoglutarate + L-Alanine = Pyruvate + L-Glutamate
- ModelSEED rxn27697 (Alanine aminotransferase; ALANINE-AMINOTRANSFERASE-RXN.m; ALT; Alanine transaminase; GPT; GPT (ambiguous); Glutamic--alanine transaminase; Glutamic--pyruvic transaminase; L-Alanine:2-oxoglutarate aminotransferase; L-alanine aminotransferase; L-alanine transaminase; L-alanine-alpha-ketoglutarate aminotransferase; L-alanine:2-oxoglutarate aminotransferase; Probable alanine aminotransferase; alanine aminotransferase; alanine aminotransferase, putative; alanine transaminase; alanine-alpha-ketoglutarate aminotransferase; alanine-pyruvate aminotransferase; beta-alanine aminotransferase; glutamic acid-pyruvic acid transaminase; glutamic-alanine transaminase; glutamic-pyruvic aminotransferase; glutamic-pyruvic transaminase; pyruvate transaminase; pyruvate-alanine aminotransferase; pyruvate-glutamate transaminase): 2-Oxoglutarate + L-Alanine = Pyruvate + L-Glutamate
- ModelSEED rxn27698 (glutamic-pyruvic aminotransferase; ALANINE-AMINOTRANSFERASE-RXN.x; ALT; Alanine aminotransferase; Alanine transaminase; GPT; GPT (ambiguous); Glutamic--alanine transaminase; Glutamic--pyruvic transaminase; L-Alanine:2-oxoglutarate aminotransferase; L-alanine aminotransferase; L-alanine transaminase; L-alanine-alpha-ketoglutarate aminotransferase; L-alanine:2-oxoglutarate aminotransferase; Probable alanine aminotransferase; alanine aminotransferase; alanine aminotransferase, putative; alanine transaminase; alanine-alpha-ketoglutarate aminotransferase; alanine-pyruvate aminotransferase; beta-alanine aminotransferase; glutamic acid-pyruvic acid transaminase; glutamic-alanine transaminase; glutamic-pyruvic transaminase; pyruvate transaminase; pyruvate-alanine aminotransferase; pyruvate-glutamate transaminase): 2-Oxoglutarate + L-Alanine = Pyruvate + L-Glutamate
- ModelSEED rxn31211 (alanine aminotransferase, putative; ALT; Alanine aminotransferase; Alanine transaminase; GPT; GPT (ambiguous); Glutamic--alanine transaminase; Glutamic--pyruvic transaminase; L-Alanine:2-oxoglutarate aminotransferase; L-alanine aminotransferase; L-alanine transaminase; L-alanine-alpha-ketoglutarate aminotransferase; L-alanine:2-oxoglutarate aminotransferase; Probable alanine aminotransferase; R_R00258_p; alanine aminotransferase; alanine transaminase; alanine-alpha-ketoglutarate aminotransferase; alanine-pyruvate aminotransferase; beta-alanine aminotransferase; glutamic acid-pyruvic acid transaminase; glutamic-alanine transaminase; glutamic-pyruvic aminotransferase; glutamic-pyruvic transaminase; pyruvate transaminase; pyruvate-alanine aminotransferase; pyruvate-glutamate transaminase): 2-Oxoglutarate + L-Alanine = Pyruvate + L-Glutamate
- ModelSEED rxn38028 (GPT; ALANINE-AMINOTRANSFERASE-RXN.e; ALT; Alanine aminotransferase; Alanine transaminase; GPT (ambiguous); Glutamic--alanine transaminase; Glutamic--pyruvic transaminase; L-Alanine:2-oxoglutarate aminotransferase; L-alanine aminotransferase; L-alanine transaminase; L-alanine-alpha-ketoglutarate aminotransferase; L-alanine:2-oxoglutarate aminotransferase; Probable alanine aminotransferase; alanine aminotransferase; alanine aminotransferase, putative; alanine transaminase; alanine-alpha-ketoglutarate aminotransferase; alanine-pyruvate aminotransferase; beta-alanine aminotransferase; glutamic acid-pyruvic acid transaminase; glutamic-alanine transaminase; glutamic-pyruvic aminotransferase; glutamic-pyruvic transaminase; pyruvate transaminase; pyruvate-alanine aminotransferase; pyruvate-glutamate transaminase): 2-Oxoglutarate + L-Alanine = Pyruvate + L-Glutamate
- ModelSEED rxn38029 (GPT; ALANINE-AMINOTRANSFERASE-RXN.n; ALT; Alanine aminotransferase; Alanine transaminase; GPT (ambiguous); Glutamic--alanine transaminase; Glutamic--pyruvic transaminase; L-Alanine:2-oxoglutarate aminotransferase; L-alanine aminotransferase; L-alanine transaminase; L-alanine-alpha-ketoglutarate aminotransferase; L-alanine:2-oxoglutarate aminotransferase; Probable alanine aminotransferase; alanine aminotransferase; alanine aminotransferase, putative; alanine transaminase; alanine-alpha-ketoglutarate aminotransferase; alanine-pyruvate aminotransferase; beta-alanine aminotransferase; glutamic acid-pyruvic acid transaminase; glutamic-alanine transaminase; glutamic-pyruvic aminotransferase; glutamic-pyruvic transaminase; pyruvate transaminase; pyruvate-alanine aminotransferase; pyruvate-glutamate transaminase): 2-Oxoglutarate + L-Alanine = Pyruvate + L-Glutamate
- VMH ALATA_L: 2-Oxoglutarate + L-alanine => Pyruvate + L-glutamate
- VMH r0081: 2-Oxoglutarate + L-alanine => L-glutamate + Pyruvate
